Pathway figure: Biology and signaling of (pro)renin receptor
Paper: The Pathological Role of Pro(Renin) Receptor in Renal Inflammation. Syed S Quadri, et al. J Exp Pharmacol. 2021;13:339-344. PMC7989955, F1
Automatic matches of the figure's words to Homo sapiens gene names (unchecked): NECTIN1, NR1I2, ATP6AP2, MAPK3, MAPK1, NFKB1, RELA, RELB, REL, NFKB2, TNF

Caption: (A) Biology and signaling of (pro)renin receptor. Representative schematic organization. (B) (Pro)renin receptor (PRR) signaling pathways. Activation/upregulation of PRR induces kidney damage via ERK1/2, MAPK, NF-ҡB, TNF-α pathway.
